Target: CFB
Organism: Homo sapiens
Identifier: P00751
Protein name: Complement factor B

Regulation collected from pathway and interaction resources:
CFD (Complement factor D) activates CFB [HINT, SIGNOR, Wang; PMID 21205667, 26489954]
CFH (Complement factor H) inhibits CFB [SIGNOR, Wang; PMID 19050261]
Signalling regulators without a cited paper, each activates CFB: GNA11, GNAI1 [Cui2007, Wang]
CREB5 (Cyclic AMP-responsive element-binding protein 5) induces transcription of CFB [SIGNOR, TRRUST, DoRothEA confidence D; PMID 21132541]
HNF4A (Hepatocyte nuclear factor 4-alpha) induces transcription of CFB [ENCODE-proximal, ExTRI, NTNU.Curated, PAZAR, DoRothEA confidence D; PMID 8939972]
MYC (Myc proto-oncogene protein) regulates transcription of CFB [HTRIdb; PMID 18414489]
STAT2 (Signal transducer and activator of transcription 2) induces transcription of CFB [ARACNe-GTEx, TFactS, DoRothEA confidence A; PMID 16689942]
STAT3 (Signal transducer and activator of transcription 3) induces transcription of CFB [ARACNe-GTEx, ENCODE-proximal, TRRUST, DoRothEA confidence A; PMID 22169226]
Cleavage at Thr25 by CFD [SIGNOR; PMID 26489954]
Cleavage at Arg259 by CFD [SIGNOR; PMID 26489954]
Binding partners, no direction known: C3 [DIP, HINT, HPRD, InnateDB, Lit-BM-17, Wang; PMID 19255449, 11367533, 17921140, 19503103, 21205667, 31507604, 36173177, 36947859, 10610782, 8648130]; CFP [HINT, HPRD, SPIKE; PMID 10861231, 31507604, 36173177, 3140783, 16189514]

Intercellular roles and location: extracellular, intracellular, receptor, secreted